MNXR200922: reaction in the MetaNetX namespace

Reaction: adenosine 3',5'-bisphosphate + succinyl-4'-phosphopantetheine + 2 H(+) = succinyl-CoA + H2O
Mass and charge balanced.

The same reaction in each source database:
- Rhea 67472: succinyl-CoA + H2O = succinyl-4'-phosphopantetheine + adenosine 3',5'-bisphosphate + 2 H(+)
